Rai14 (MGI:MGI:1922896)
GO-CAM causal activity model. Organism: Mus musculus.

Other statements:
- Rai14 (located in mitochondrion (part of brain)) [high throughput direct assay: PMID 14651853]
- Rai14 (located in mitochondrion (part of heart)) [high throughput direct assay: PMID 14651853]
- Rai14 (located in mitochondrion (part of liver)) [high throughput direct assay: PMID 14651853]
- Rai14 (located in mitochondrion (part of metanephros)) [high throughput direct assay: PMID 14651853]